Ligand: DZX19
Type: synthetic organic

Targets:
neurotrophic receptor tyrosine kinase 1 [NTRK1] (inhibitor, inhibition; pIC50 8.9; human)
neurotrophic receptor tyrosine kinase 2 [NTRK2] (inhibitor, inhibition; pIC50 8.6; human)
neurotrophic receptor tyrosine kinase 3 [NTRK3] (inhibitor, inhibition; pIC50 8.4; human)